Organism: Homo sapiens
Source: UniProt keyword, keyword

Members (7):
- ANG, CAPRIN1, CAPRIN2, EIF2AK1, EIF4EBP1, EIF4EBP2, EIF4EBP3

Category: Protein synthesis inhibitor